Organism: Homo sapiens
Source: CORUM
Cell line: HeLa cells
Purification: coimmunoprecipitation
Reference: PMID 15695522

Subunits (2):
- SRSF6 (serine and arginine rich splicing factor 6): Serine/arginine-rich splicing factor 6
- SRSF9 (serine and arginine rich splicing factor 9): Serine/arginine-rich splicing factor 9

Complex: SRSF9-SRSF6 complex
Tau exons 2 and 10, which are misregulated in neurodegenerative diseases, are partly regulated by silencers which bind a SRp30c-SRp55 complex that either recruits or antagonizes htra2beta1 (a variant of TRA2B).
Synonyms: SRP30C-SRP55 complex
Functions: regulation of RNA splicing; regulation of mRNA splicing, via spliceosome
Disease: TAU-mutations that affect exon 10 splicing cause frontotemporal dementia (FTDP). TAU-exon 2 is significantly reduced in myotonic dystrophy type 1, whose symptoms include dementia.
